Caption: Schematic representation of the PDGF signaling pathway. The PDGF family comprises PDGF-A, PDGF-B, PDGF-C, and PDGF-D. These factors are abundant in platelet α-granules and can also be found in macrophages, vascular endothelial cells, fibroblasts, and keratinocytes. They interact as homo- and hetero-dimers (PDGF-AA, PDGF-AB, PDGF-BB, PDGF-CC, and PDGF-DD) with two distinct transmembrane tyrosine kinase receptors (α and β), leading to the formation of homo- or hetero-dimers and subsequent autophosphorylation.
Paper: Progress in Regenerative Medicine: Exploring Autologous Platelet Concentrates and Their Clinical Applications. Laura Giannotti, et al. Genes (Basel). 2023 Sep;14(9):1669. PMC10530962, F5
Pathway figure: Progress in Regenerative Medicine: Exploring Autologous Platelet Concentrates and Their Clinical Applications
